Riboflavin biosynthesis in Chlamydia muridarum (strain MoPn / Nigg)

Class: Cofactor biosynthesis

Sub-pathway: 2-hydroxy-3-oxobutyl phosphate from D-ribulose 5-phosphate
Step 1 of 1: Riboflavin biosynthesis protein RibBA, gene ribBA (TC_0104), UniProt Q9PLJ5, EC 4.1.99.12, 3.5.4.25
  D-ribulose 5-phosphate = (2S)-2-hydroxy-3-oxobutyl phosphate + formate + H(+) [RHEA:18457]
  GTP + 4 H2O = 2,5-diamino-6-hydroxy-4-(5-phosphoribosylamino)-pyrimidine + formate + 2 phosphate + 3 H(+) [RHEA:23704]
  Cofactors: Mg(2+), Mn(2+), Zn(2+)
  Function: Catalyzes the conversion of D-ribulose 5-phosphate to formate and 3,4-dihydroxy-2-butanone 4-phosphate.
  Function: Catalyzes the conversion of GTP to 2,5-diamino-6-ribosylamino-4(3H)-pyrimidinone 5'-phosphate (DARP), formate and pyrophosphate.
  Evidence for the pathway: by sequence model

Sub-pathway: 5-amino-6-(D-ribitylamino)uracil from GTP
Step 1 of 4: Riboflavin biosynthesis protein RibBA, gene ribBA (TC_0104), UniProt Q9PLJ5, EC 4.1.99.12, 3.5.4.25
  D-ribulose 5-phosphate = (2S)-2-hydroxy-3-oxobutyl phosphate + formate + H(+) [RHEA:18457]
  GTP + 4 H2O = 2,5-diamino-6-hydroxy-4-(5-phosphoribosylamino)-pyrimidine + formate + 2 phosphate + 3 H(+) [RHEA:23704]
  Cofactors: Mg(2+), Mn(2+), Zn(2+)
  Function: Catalyzes the conversion of D-ribulose 5-phosphate to formate and 3,4-dihydroxy-2-butanone 4-phosphate.
  Function: Catalyzes the conversion of GTP to 2,5-diamino-6-ribosylamino-4(3H)-pyrimidinone 5'-phosphate (DARP), formate and pyrophosphate.
  Evidence for the pathway: by sequence model
Step 2 of 4: Riboflavin biosynthesis protein RibD, gene ribD (TC_0103), UniProt Q9PLJ6, EC 3.5.4.26, 1.1.1.193
  2,5-diamino-6-hydroxy-4-(5-phosphoribosylamino)-pyrimidine + H2O + H(+) = 5-amino-6-(5-phospho-D-ribosylamino)uracil + NH4(+) [RHEA:21868]
  5-amino-6-(5-phospho-D-ribitylamino)uracil + NADP(+) = 5-amino-6-(5-phospho-D-ribosylamino)uracil + NADPH + H(+) [RHEA:17845]
  Cofactors: Zn(2+)
  Function: Converts 2,5-diamino-6-(ribosylamino)-4(3h)-pyrimidinone 5'-phosphate into 5-amino-6-(ribosylamino)-2,4(1h,3h)-pyrimidinedione 5'-phosphate.
Step 3 of 4: Riboflavin biosynthesis protein RibD, gene ribD (TC_0103), UniProt Q9PLJ6, EC 3.5.4.26, 1.1.1.193
  2,5-diamino-6-hydroxy-4-(5-phosphoribosylamino)-pyrimidine + H2O + H(+) = 5-amino-6-(5-phospho-D-ribosylamino)uracil + NH4(+) [RHEA:21868]
  5-amino-6-(5-phospho-D-ribitylamino)uracil + NADP(+) = 5-amino-6-(5-phospho-D-ribosylamino)uracil + NADPH + H(+) [RHEA:17845]
  Cofactors: Zn(2+)
  Function: Converts 2,5-diamino-6-(ribosylamino)-4(3h)-pyrimidinone 5'-phosphate into 5-amino-6-(ribosylamino)-2,4(1h,3h)-pyrimidinedione 5'-phosphate.

Sub-pathway: riboflavin from 2-hydroxy-3-oxobutyl phosphate and 5-amino-6-(D-ribitylamino)uracil
Step 1 of 2: 6,7-dimethyl-8-ribityllumazine synthase, gene ribH (TC_0105), UniProt Q9PLJ4, EC 2.5.1.78
  (2S)-2-hydroxy-3-oxobutyl phosphate + 5-amino-6-(D-ribitylamino)uracil = 6,7-dimethyl-8-(1-D-ribityl)lumazine + phosphate + 2 H2O + H(+) [RHEA:26152]
  Function: Catalyzes the formation of 6,7-dimethyl-8-ribityllumazine by condensation of 5-amino-6-(D-ribitylamino)uracil with 3,4-dihydroxy-2-butanone 4-phosphate. This is the penultimate step in the biosynthesis of riboflavin.
  Evidence for the pathway: by sequence model
Step 2 of 2: Riboflavin synthase, gene ribE (TC_0685), UniProt Q9PJZ1, EC 2.5.1.9
  2 6,7-dimethyl-8-(1-D-ribityl)lumazine + H(+) = 5-amino-6-(D-ribitylamino)uracil + riboflavin [RHEA:20772]
  Function: Catalyzes the dismutation of two molecules of 6,7-dimethyl-8-ribityllumazine, resulting in the formation of riboflavin and 5-amino-6-(D-ribitylamino)uracil.
